Organism: Escherichia coli O7:K1 (strain IAI39 / ExPEC)

Sub-pathway: malonyl-CoA from acetyl-CoA
Step 1 of 1: Acetyl-coenzyme A carboxylase carboxyl transferase subunit alpha, gene accA (ECIAI39_0188), UniProt B7NIE7, EC 2.1.3.15
  N(6)-carboxybiotinyl-L-lysyl-[protein] + acetyl-CoA = N(6)-biotinyl-L-lysyl-[protein] + malonyl-CoA [RHEA:54728]
  Location: Cytoplasm
  Evidence for the pathway: by sequence model

Pathway: malonyl-CoA biosynthesis (lipid metabolism) in Escherichia coli O7:K1 (strain IAI39 / ExPEC).
